Caption: Schematic view of HIF-1α and the intrinsic triggering pathway of the apoptotic signaling cascade. Hypoxia stimulates the HIF-1α and mitochondrial apoptotic signaling pathway and triggers the release of cyto-c from the mitochondrial matrix to the cytoplasm, thereby binding to the Apaf-1 protein, inducing its conformational change and activating it. Thus, the apoptosome consisting of cyto-c/Apaf-1/caspase-9 is yielded and is able to cleave or activate the executioner caspase-3. The activated caspase-3 complex then results in apoptosis. C9, caspase-9; C3, caspase-3; HIF-1α, hypoxia inducible factor-1α; cyto-c, cytochrome c; Apaf-1, apoptotic protease activating factor-1; CARD, caspase recruitment domain containing; Bak, Bcl2 antagonist/killer; Bax, Bcl-2-associated X protein; Bcl-2, Bcl2, apoptosis regulator; CBP, CREB binding protein; HIF-1β, hypoxia inducible factor-1β; HNF4, hepatocyte nuclear factor 4α.
Paper: Establishment and evaluation of a simulated high-altitude hypoxic brain injury model in SD rats. Ya Hou, et al. Mol Med Rep. 2019 Apr;19(4):2758-2766. PMC6423628, F6
Pathway figure: Schematic view of HIF-1A and the intrinsic triggering pathway of the apoptotic signaling cascade
